MNXR188071: reaction in the MetaNetX namespace

Reaction: O-[S-2,3-dihydroxybenzoylpantetheine-4'-phosphoryl]-L-serine residue + CPD-12087 = ACP + a 2,3-dihydroxybenzoyl-L-cysteinyl-[L-cysteinyl-carrier protein]
Not balanced or not checked.

The same reaction in each source database:
- ModelSEED rxn48560: 2,3-dihydroxybenzoate-VibB + CPD-12087 = H+ + ACP + DHB-cysteinyl-Cysteinyl-Carrier-Proteins
